L-histidine biosynthesis in Methylorubrum populi (strain ATCC BAA-705 / NCIMB 13946 / BJ001) (Methylobacterium populi)

Class: Amino-acid biosynthesis

Sub-pathway: L-histidine from 5-phospho-alpha-D-ribose 1-diphosphate
Step 5 of 9: Imidazole glycerol phosphate synthase subunit HisF, gene hisF (Mpop_2483), UniProt B1ZAD6, EC 4.3.2.10
  5-[(5-phospho-1-deoxy-D-ribulos-1-ylimino)methylamino]-1-(5-phospho-beta-D-ribosyl)imidazole-4-carboxamide + L-glutamine = D-erythro-1-(imidazol-4-yl)glycerol 3-phosphate + 5-amino-1-(5-phospho-beta-D-ribosyl)imidazole-4-carboxamide + L-glutamate + H(+) [RHEA:24793]
  Location: Cytoplasm
  Function: IGPS catalyzes the conversion of PRFAR and glutamine to IGP, AICAR and glutamate. The HisF subunit catalyzes the cyclization activity that produces IGP and AICAR from PRFAR using the ammonia provided by the HisH subunit.
  Evidence for the pathway: by sequence model
Step 6 of 9: Imidazoleglycerol-phosphate dehydratase, gene hisB (Mpop_2478), UniProt B1ZAD1, EC 4.2.1.19
  D-erythro-1-(imidazol-4-yl)glycerol 3-phosphate = 3-(imidazol-4-yl)-2-oxopropyl phosphate + H2O [RHEA:11040]
  Location: Cytoplasm
  Evidence for the pathway: by sequence model
